Fibroblasts
Atlas of Inflammation Resolution. Organism: Homo sapiens.

Steps:
1. IL4 [secreted] activates myofibroblast response [myofibroblast] (PMID 21727191)
2. myofibroblast response [myofibroblast] activates ecm production (PMID 17435785)
3. myofibroblast response [myofibroblast] activates wound contraction (PMID 21727191)
4. IL13 [secreted] activates myofibroblast response [myofibroblast] (PMID 21727191)
5. IL13 [secreted] activates I13R2 [fibroblast] (PMID 21727191)
6. I13R2 [fibroblast] activates fibroblast response [fibroblast] (PMID 21727191)
7. fibroblast response [fibroblast] activates ecm production (PMID 23924840)
8. fibroblast response [fibroblast] activates MMP (PMID 23924840)
9. fibroblast response [fibroblast] activates TIMP (PMID 23924840)
10. fibroblast response [fibroblast] activates FGF7 [fibroblast] (PMID 17435785)
11. fibroblast response [fibroblast] activates CSF2 (PMID 17435785)
12. fibroblast response [fibroblast] activates IL6 [secreted] (PMID 17435785)
13. fibroblast response [fibroblast] activates PTN (PMID 17435785)
14. fibroblast response [fibroblast] activates CXCL12 [secreted] (PMID 17435785)
15. fibroblast response [fibroblast] activates TGFB1 [secreted] (PMID 17435785)
16. fibroblast response [fibroblast] activates EDN1 (PMID 17435785)
17. fibroblast response [fibroblast] activates MIR21 [fibroblast] (PMID 21727191)
18. TIMP inhibits MMP (PMID 17435785)
19. FGF7 [fibroblast] activates FGF7 [secreted] (PMID 17435785)
20. FGF7 [secreted] activates FGFR2 [kertatinocyte] (PMID 17435785)
21. FGFR2 [kertatinocyte] activates keratinocyte response [kertatinocyte] (PMID 17435785)
22. keratinocyte response [kertatinocyte] activates IL1B [kertatinocyte] (PMID 17435785)
23. IL1B [kertatinocyte] activates IL1B [secreted] (PMID 17435785)
24. IL1B [secreted] activates TGFB1 [secreted] (PMID 21727191)
25. TGFB1 [secreted] inhibits FGF10 [fibroblast] (PMID 17435785)
26. TGFB1 [secreted] activates myofibroblast response [myofibroblast] (PMID 17280897)
27. TGFB1 [secreted] activates fibroblast response [fibroblast] (PMID 21727191)
28. FGF10 [fibroblast] activates FGF10 (PMID 17435785)
29. FGF10 activates FGFR2 [kertatinocyte] (PMID 17435785)
30. CSF2 activates keratinocyte response [kertatinocyte] (PMID 17435785)
31. IL6 [secreted] activates keratinocyte response [kertatinocyte] (PMID 17435785)
32. PTN activates keratinocyte response [kertatinocyte] (PMID 17435785)
33. CXCL12 [secreted] activates keratinocyte response [kertatinocyte] (PMID 17435785)
34. EDN1 activates myofibroblast response [myofibroblast] (PMID 19995679)
35. EDN1 activates fibroblast response [fibroblast] (PMID 17280897)
36. MIR21 [fibroblast] activates myofibroblast response [myofibroblast] (PMID 21727191)
37. CXCL10 inhibits fibroblast response [fibroblast] (PMID 21727191)
38. CXCL11 inhibits fibroblast response [fibroblast] (PMID 21727191)
39. PDGFA activates PDGFRA [fibroblast] (PMID 20110689)
40. PDGFRA [fibroblast] activates FGF7 [fibroblast] (PMID 17435785)
41. PDGFB activates PDGFRB [fibroblast] (PMID 20110689)
42. PDGFRB [fibroblast] activates FGF7 [fibroblast] (PMID 17435785)
43. TNFA activates FGF7 [fibroblast] (PMID 17435785)
44. TNFA inhibits FGF10 [fibroblast] (PMID 17435785)
45. FGF2 [secreted] activates FGFR2 [kertatinocyte] (PMID 17435785)
46. TGFA activates keratinocyte response [kertatinocyte] (PMID 17435785)
47. EGF activates keratinocyte response [kertatinocyte] (PMID 17435785)
48. ANGT activates fibroblast response [fibroblast] (PMID 17280897)
49. NOX4 activates fibroblast response [fibroblast] (PMID 21727191)
50. LPAR1 [fibroblast] activates fibroblast response [fibroblast] (PMID 21727191)
51. CXCR3 inhibits fibroblast response [fibroblast] (PMID 21727191)
52. ITB1 activates PTEN [fibroblast] (PMID 21727191)
53. PTEN [fibroblast] inhibits fibroblast response [fibroblast] (PMID 21727191)
54. IL1 activates FGF7 [fibroblast] (PMID 21727191)
55. CCN2:EDA [cytosol] activates TGFB1 [secreted] (PMID 17280897)

Genes: IL4, IL13, IL6, CXCL10, CXCL11, CSF2, IL1B, CXCL12, TGFB1, PDGFA, PDGFB, FGF7, TNF, FGF10, FGF2, TGFA, EGF, CCN2, EDN1, EDA, TIMP1, PTN, NOX4, CXCR3, MIR21, PTEN, IL1A

Outcomes and processes: keratinocyte response, fibroblast response, myofibroblast response, wound contraction, ecm production